Organism: Escherichia coli K-12 MG1655
EC: 7.6.2.15
Location: Cell inner membrane; Peripheral membrane protein
General function: Involved in nucleotide binding
Specific function: Part of the ABC transporter complex ThiBPQ involved in thiamine import. Responsible for energy coupling to the transport system (Probable)

Metabolites
Adenosine triphosphate; ADP; Hydrogen ion; Phosphate; Thiamine; Water

Gene Ontology
Component: cell part; cell wall; external encapsulating structure; Gram-negative-bacterium-type cell wall; peptidoglycan-based cell wall
Function: active transmembrane transporter activity; adenyl nucleotide binding; adenyl ribonucleotide binding; ATP binding; ATPase activity; ATPase activity, coupled to transmembrane movement of substances; binding; catalytic activity; hydrolase activity; hydrolase activity, acting on acid anhydrides; hydrolase activity, acting on acid anhydrides, in phosphorus-containing anhydrides; nucleoside binding; nucleoside-triphosphatase activity; nucleotide binding; P-P-bond-hydrolysis-driven transmembrane transporter activity; primary active transmembrane transporter activity; purine nucleoside binding; pyrophosphatase activity; transmembrane transporter activity; transporter activity
Process: establishment of localization; transport

References
PMID 9278503, PMID 16738553, PMID 12175925, PMID 12664169, PMID 1630901

Protein: Thiamine import ATP-binding protein ThiQ (thiQ, b0066, UniProt P31548)